Relations of Homo sapiens aldehydo-N-acyl-D-mannosamine 6-phosphate in HumanCyc, through Pathway Commons
Pathway Commons derived these pairs by rule from the database's reactions. Any PMIDs belong to those reactions, and may not test the pair.

aldehydo-N-acyl-D-mannosamine 6-phosphate is produced from N-acyl-D-mannosamine.